D-alpha-glutamine, N2-(N-(N-acetylmuramoyl)-L-alanyl)- (cpd22231) in ModelSEED biochemistry

formula C19H31N4O11, charge -1, mass 492.0; SMILES CC(=O)N[C@@H]1[C@@H](O[C@H](C)C(=O)N[C@@H](C)C(=O)N[C@H](CCC(=O)[O-])C(N)=O)[C@H](O)[C@@H](CO)O[C@H]1O; InChIKey BSOQXXWZTUDTEL-ZUYCGGNHSA-M

Synonyms: N-acetylmuramoyl-L-alanyl-D-isoglutamine; N-acetylmuramyl-L-alanyl-D-isoglutamine; acetylmuramyl-alanyl-iso-glutamine; acetylmuramyl-alanyl-isoglutamine; muramyl dipeptide

MetaCyc ACETYLMURAMYL-ALANYL-ISOGLUTAMINE

Formed in:
- H2O [inside] + ATP [inside] + D-alpha-glutamine, N2-(N-(N-acetylmuramoyl)-L-alanyl)- [outside] => ADP [inside] + Phosphate [inside] + H+ [inside] + D-alpha-glutamine, N2-(N-(N-acetylmuramoyl)-L-alanyl)- [inside] (rxn18587, EC 3.6.3.23)